MNXR148785: phosphatidylglycerol--membrane-oligosaccharide glycerophosphotransferase

Reaction: Phosphatidylglycerol (MNXM1107655) + Membrane-derived-oligosaccharide D-glucose (MNXM8866) = 1,2-Diacyl-sn-glycerol (MNXM738563) + Membrane-derived-oligosaccharide 6-(glycerophospho)-D-glucose (MNXM8865)
Not balanced or not checked.
Compounds:
- Phosphatidylglycerol (MNXM1107655; sabiorkM:5051), C8H13O10P*2, charge 0, SMILES [*]C(=O)OCC(COP(=O)(O)OCC(O)CO)OC([*])=O
- Membrane-derived-oligosaccharide D-glucose (MNXM8866; keggC:C04566)
- 1,2-Diacyl-sn-glycerol (MNXM738563; sabiorkM:2130), C5H6O5*2, charge 0, SMILES [*]C(=O)OCC(CO)OC([*])=O
- Membrane-derived-oligosaccharide 6-(glycerophospho)-D-glucose (MNXM8865; keggC:C04809)
EC numbers: 2.7.8.20 (phosphatidylglycerol--membrane-oligosaccharide glycerophosphotransferase)

The same reaction in each source database:
- SABIO-RK 4190: Phosphatidylglycerol + Membrane-derived-oligosaccharide D-glucose = 1,2-Diacyl-sn-glycerol + Membrane-derived-oligosaccharide 6-(glycerophospho)-D-glucose
